One subsystem of OptFlux repository model iOD907, a genome-scale metabolic model of Kluyveromyces lactis NRRL Y-1140: 1 reaction.

1. R01390 C3 (Dihydroxyfumarate<=>Hydroxypyruvate+CO2)
   C00975 Dihydroxyfumarate ⇌ C00011 CO2 + C00168 Hydroxypyruvate  (cytoplasmic)

Subsystem: Glyoxylate and dicarboxylate metabolism and Non enzymatic